Type: protein
Organism: Homo sapiens

Targets:
- [this protein] up-regulates Differentiation (phenotype) (indirect). PMID 11163226
- [this protein] up-regulates MEF2A by binding. PMID 11796223
- [this protein] up-regulates MEF2D by binding. PMID 11796223
- [this protein] up-regulates the activity of NF90-NF45 (complex) by binding. PMID 33555115
- [this protein] increases the expression of FST by transcriptional regulation. PMID 15130492
- [this protein] increases the expression of GPC6 by transcriptional regulation. PMID 21871017
- [this protein] increases the expression of IL4 by transcriptional regulation (indirect). PMID 11956291
- [this protein] up-regulates IL4 by transcriptional regulation (indirect). PMID 23612709
- [this protein] increases the expression of IL6 by transcriptional regulation. PMID 17079331
- [this protein] up-regulates MYOF by transcriptional regulation (indirect). PMID 23612709
- [this protein] increases the expression of MYOF by transcriptional regulation (indirect). PMID 23612709
- [this protein] increases the expression of MYOG by transcriptional regulation (indirect). PMID 18676376
- [this protein] increases the expression of PTGS2 by transcriptional regulation. PMID 21871017

Regulator: NFATC2
Identifier: Q13469
Protein name: Nuclear factor of activated T-cells, cytoplasmic 2